RHEA:56152: sn-glycerol 3-phosphocholine + (9Z,12Z)-octadecadienoyl-CoA = (9Z,12Z-octadecadienoyl)-sn-glycero-3-phosphocholine + CoA

Left side:
- sn-glycerol 3-phosphocholine [choline alfoscerate]: CHEBI:16870; formula C8H20NO6P, charge 0; SMILES C[N+](C)(C)CCOP(=O)([O-])OC[C@H](O)CO
- (9Z,12Z)-octadecadienoyl-CoA [linoleoyl-CoA(4−)]: CHEBI:57383; formula C39H62N7O17P3S, charge -4; SMILES CCCCC/C=C\C/C=C\CCCCCCCC(=O)SCCNC(=O)CCNC(=O)[C@H](O)C(C)(C)COP(=O)([O-])OP(=O)([O-])OC[C@H]1O[C@@H](n2cnc3c(N)ncnc32)[C@H](O)[C@@H]1OP(=O)([O-])[O-]
Right side:
- (9Z,12Z-octadecadienoyl)-sn-glycero-3-phosphocholine [linoleoyl-sn-glycero-3-phosphocholine]: CHEBI:140444; formula C26H50NO7P, charge 0; SMILES *OC[C@H](COP(=O)([O-])OCC[N+](C)(C)C)O*
- CoA [coenzyme A(4−)]: CHEBI:57287; formula C21H32N7O16P3S, charge -4; SMILES CC(C)(COP(=O)([O-])OP(=O)([O-])OC[C@H]1O[C@@H](n2cnc3c(N)ncnc32)[C@H](O)[C@@H]1OP(=O)([O-])[O-])[C@@H](O)C(=O)NCCC(=O)NCCS
Reaction SMILES (left to right): CCCCC/C=C\C/C=C\CCCCCCCC(=O)SCCNC(=O)CCNC(=O)[C@H](O)C(C)(C)COP(=O)([O-])OP(=O)([O-])OC[C@H]1O[C@@H](N2C=NC3=C2N=CN=C3N)[C@H](O)[C@@H]1OP(=O)([O-])[O-].C[N+](C)(C)CCOP(=O)([O-])OC[C@H](O)CO>>*OC[C@]([H])(COP(=O)([O-])OCC[N+](C)(C)C)O*.CC(C)(COP(=O)([O-])OP(=O)([O-])OC[C@H]1O[C@@H](N2C=NC3=C2N=CN=C3N)[C@H](O)[C@@H]1OP(=O)([O-])[O-])[C@@H](O)C(=O)NCCC(=O)NCCS
Status: approved, chemically balanced.
Specific form of: sn-glycerol 3-phosphocholine + an acyl-CoA = a monoacyl-sn-glycero-3-phosphocholine + CoA (RHEA:58460)

Enzymes curated in Swiss-Prot (2 proteins, 2 organisms):
- Ricinus communis (Castor bean): GPC1, Glycerophosphocholine acyltransferase 1 (B9RK42; physiological direction left-to-right; experimental; PMID:27758859)
- Saccharomyces cerevisiae (strain ATCC 204508 / S288c) (Baker's yeast): GPC1, Glycerophosphocholine acyltransferase 1 (P48236; physiological direction left-to-right; experimental; PMID:27758859)

Literature: PMID:27758859
